Relations of Homo sapiens CDK9 in HumanCyc, through Pathway Commons
The pairs below are inferred automatically from reactions and complexes. Any citations are for those, not for the pair itself.

CDK9 catalyses a step that follows the step catalysed by OGA [PMID 11788610].